Curated chemical-gene interactions, Comparative Toxicogenomics Database
Organism: Rattus norvegicus

Effects on cell and tissue processes:
- the compound results in increased positive regulation of urine volume, in Urinary Tract (PMID 9222541)
- the compound results in decreased regulation of blood pressure, in Cardiovascular System (PMID 3006469, 7050735)
- the compound results in decreased regulation of heart rate, in Cardiovascular System (PMID 7050735)
- the compound results in increased renal sodium excretion, in Urinary Tract (PMID 9222541)

Compound: Guanfacine (MeSH D016316)
